Organism: Mus musculus

Ligands in cell-cell communication lists:
1. Tnfrsf14 (Tumor necrosis factor receptor superfamily member 14): listed by Baccin 2020, ConnectomeDB2025; most lists have ligand and receptor the other way round; inferred from the human pair; membrane ligand; curators' verdict: correct; PMID 15647361, 24205057
2. Vtcn1 (V-set domain containing T-cell activation inhibitor 1): listed by Baccin 2020, ConnectomeDB2025; membrane ligand; curators' verdict: not expressed; PMID 12796776
3. Cd79a (B-cell antigen receptor complex-associated protein alpha chain): listed by Baccin 2020; most lists have ligand and receptor the other way round; membrane ligand; curators' verdict: incorrect

Receptor: Btla
Protein name: B- and T-lymphocyte attenuator